PMT5 (SGD:S000002251)
GO-CAM causal activity model. Organism: Saccharomyces cerevisiae S288C.

Annotated activities:
- PMT5 has dolichyl-phosphate-mannose-protein mannosyltransferase activity [PMID 8923743]
- PMT5 acts in protein O-linked glycosylation via mannose [PMID 8923743]
Other statements:
- PMT5 (located in endoplasmic reticulum) [PMID 26928762]
- PMT5 (part of dolichyl-phosphate-mannose-protein mannosyltransferase Pmt5p-Pmt2p dimer complex) [PMID 12551906]
- PMT5 (part of dolichyl-phosphate-mannose-protein mannosyltransferase Pmt5p-Pmt3p dimer complex) [PMID 12551906]